Pathway figure: Figure 1 represents a simplified diagram of the one-carbon metabolic pathway
Paper: Asthma, Allergy, and Responses to Methyl Donor Supplements and Nutrients. Sunita Sharma, et al. J Allergy Clin Immunol. ;133(5):1246-1254. PMC4004707, F1

Caption: Figure 1 represents a simplified diagram of the one-carbon metabolic pathway. The figure demonstrates where dietary methyl donors, identified in red, are involved in the one-carbon metabolic pathway and how they influence DNA methylation. DNA methylation depends upon the availability of methyl groups from S-adenosylmethionine, which is derived from methionine. This figure highlights the connection between folate, choline, methionine, betaine, and vitamins B2, B6, and B12 on DNA methylation. The pathways intersect at the formation of methionine from homocysteine.
